9,10-Dimethyl-1,2-benzanthracene
Cricetulus griseus, Comparative Toxicogenomics Database, MeSH D015127

9,10-Dimethyl-1,2-benzanthracene results in increased mutagenesis of gene:
- HPRT1 (PMID 6777686)

Interactions in context:
- [9,10-Dimethyl-1,2-benzanthracene results in increased mutagenesis of HPRT1 gene] which results in increased susceptibility to Thioguanine (PMID 6777686)
